Category: Notch
Organism: Homo sapiens
Source: HPMR, mainclass

Members (4):
1. NOTCH1, NOTCH2, NOTCH3, NOTCH4